Pathway figure: Mutant p53 tunes the NRF2-dependent antioxidant response to support survival of cancer cells
Paper: Mutant p53 tunes the NRF2-dependent antioxidant response to support survival of cancer cells. Kamil Lisek, et al. Oncotarget. 2018 Apr 17;9(29):20508-20523. PMC5945496, F6
Text mining of the figure suggests these Homo sapiens genes: KEAP1, HMOX1, BRAF, HRAS, SLC7A11, ABCC3, SFN, TXN, TXNRD1, GCLM
Text mining of the figure suggests these Mus musculus genes: Keap1, Hmox1, 106821731, Braf, Myc, Hras, Slc7a11, Abcc3, Sfn, Txnrd1, Gclm, Psma2, Psmc1

Caption: Left, in normal conditions, NRF2 is bound by its inhibitor Keap1 and it is directed for proteasomal degradation. Upon activation (e.g. oncogenes, oxidative stress), NRF2 translocates into the nucleus where it binds to ARE (antioxidant responsive element) sequences within promoters of target genes. Right, mutant p53, when expressed, selectively activates NRF2 downstream targets, thioredoxin and proteasome systems. This effects in acquiring the resistance to microenvironmental stress. At the same time mutant p53 by increasing the presence of NRF2 on the gene promoters of TXN or TXNRD1 sequesters NRF2 from canonical NRF2 regulatory elements of other NRF2 targets (e.g. HMOX1).
